Reaction: diphosphate + tuberculosinol = tuberculosinyl diphosphate + H2O
Mass and charge balanced.

The same reaction in each source database:
- MetaCyc: tuberculosinyl diphosphate + H2O => tuberculosinol + diphosphate
- Rhea: tuberculosinyl diphosphate + H2O = tuberculosinol + diphosphate
- ModelSEED: H2O + Halima-5(6),13-dien-15-yl diphosphate = PPi + H+ + Tuberculosinol

Names: tuberculosinyl diphosphate diphosphohydrolase (tuberculosinol forming); R09828; Rv3378c; tuberculosinol synthase; adenosine tuberculosinyltransferase
EC numbers: 2.5.1.153 (adenosine tuberculosinyltransferase); 3.1.7.8 (Transferred entry: 2.5.1.153)
Source identifiers: MetaCyc RXN-9459, Rhea 31783, ModelSEED rxn16669
MetaNetX MNXR113230
